A pathway in Drosophila melanogaster.

How the pathway is wired (the order is not curated; it follows the arrows of the diagram):
1. Fatty acid beta-oxidation leads to Acetyl-CoA (dashed line)
2. Acetoacetate leads to 3-Hydroxy-butyrate
3. Acetoacetate leads to Acetoacetate
4. Acetoacetyl-CoA leads to Fatty acid metabolism (dashed line)

Also drawn, without a connecting line: BDH; CG10399 (Hmgcl); CG10932 (Acat1); CG1140 (SCOT); HMGCS2

Members (3): SCOT, Hmgcl, Acat1

Pathway name: Synthesis and degradation of ketone bodies
Organism: Drosophila melanogaster. WikiPathways WP101.
Classified as: ketone bodies metabolic pathway

Ketone bodies are three water-soluble compounds that are produced as by-products when fatty acids are broken down for energy in the liver and kidney. They are used as a source of energy in the heart and brain. In the brain, they are a vital source of energy during fasting.

Source: Wikipedia

Diagram labels: HOMOLOGY MAPP; (HMG-CoA cycle); Glycolysis; Pyruvate metabolism; * pathway-regulated enzymes: HMG-CoA synthase, mt
References:
- Fukao T et al. (2004) Pathways and control of ketone body metabolism: on the fringe of lipid biochemistry. Prostaglandins Leukot Essent Fatty Acids. PMID 14769483